GMP biosynthesis in Shigella dysenteriae serotype 1 (strain Sd197)

Class: Purine metabolism

Sub-pathway: GMP from XMP (L-Gln route)
Step 1 of 1: GMP synthase [glutamine-hydrolyzing], gene guaA (SDY_2703), UniProt Q32D55, EC 6.3.5.2
  XMP + L-glutamine + ATP + H2O = GMP + L-glutamate + AMP + diphosphate + 2 H(+) [RHEA:11680]
  Function: Catalyzes the synthesis of GMP from XMP.
  Evidence for the pathway: by sequence model
